OptFlux repository model iOD907: Valine, leucine and isoleucine degradation
Organism: Kluyveromyces lactis NRRL Y-1140
8 reactions and 3 genes.

1. R04203 C3 ((2S,3S)-3-Hydroxy-2-methylbutanoyl-CoA+NAD+<=>2-Methylacetoacetyl-CoA+NADH+H+), EC 1.1.1.178, 1.1.1.35
   C04405 (2S,3S)-3-Hydroxy-2-methylbutanoyl-CoA + C00003 NAD+ <=> C03344 2-Methylacetoacetyl-CoA + C00004 NADH + C00080 H+  (cytoplasmic)
   Genes: FOX2_KLULA_KLLA0E13817g or IFA38_KLLA0B09812g

2. R02661 C3 (2-Methylpropanoyl-CoA+Acceptor<=>2-Methylprop-2-enoyl-CoA+Reducedacceptor), EC 1.3.8.1, 1.3.8.7, 1.3.99.12
   C00630 2-Methylpropanoyl-CoA + C00003 NAD+ <=> C03460 2-Methylprop-2-enoyl-CoA + C00004 NADH + C00080 H+  (cytoplasmic)
   Genes: ACAD11_KLULA_KLLA0E15181g

3. R03172 C3 ((S)-2-Methylbutanoyl-CoA+Acceptor<=>2-Methylbut-2-enoyl-CoA+Reducedacceptor), EC 1.3.8.1, 1.3.8.7, 1.3.99.12
   C15980 (S)-2-Methylbutanoyl-CoA + C00003 NAD+ <=> C03345 2-Methylbut-2-enoyl-CoA + C00004 NADH + C00080 H+  (cytoplasmic)
   Genes: ACAD11_KLULA_KLLA0E15181g

4. R05066 C3 ((S)-3-Hydroxyisobutyrate+NAD+<=>(S)-Methylmalonatesemialdehyde+NADH+H+), EC 1.1.1.31, 1.1.1.35
   C06001 (S)-3-Hydroxyisobutyrate + C00003 NAD+ <=> C06002_(S)-Methylmalonate semialdehyde_C4H6O3 + C00004 NADH + C00080 H+  (cytoplasmic)
   Genes: FOX2_KLULA_KLLA0E13817g or IFA38_KLLA0B09812g

5. R04204 C3 ((2S,3S)-3-Hydroxy-2-methylbutanoyl-CoA<=>2-Methylbut-2-enoyl-CoA+H2O), EC 4.2.1.17
   C04405 (2S,3S)-3-Hydroxy-2-methylbutanoyl-CoA <=> C03345 2-Methylbut-2-enoyl-CoA + C00001 H2O  (cytoplasmic)
   Genes: FOX2_KLULA_KLLA0E13817g

6. R04137 C3 (3-Hydroxyisovaleryl-CoA<=>3-Methylcrotonyl-CoA+H2O), EC 4.2.1.17
   C05998 3-Hydroxyisovaleryl-CoA <=> C00001 H2O + C03069 3-Methylcrotonyl-CoA  (cytoplasmic)
   Genes: FOX2_KLULA_KLLA0E13817g

7. R04224 C3 (2-Methylprop-2-enoyl-CoA+H2O<=>(S)-3-Hydroxyisobutyryl-CoA), EC 4.2.1.17
   C03460 2-Methylprop-2-enoyl-CoA + C00001 H2O <=> C06000 (S)-3-Hydroxyisobutyryl-CoA  (cytoplasmic)
   Genes: FOX2_KLULA_KLLA0E13817g

8. R04095 C3 (3-Methylbutanoyl-CoA+FAD<=>3-Methylcrotonyl-CoA+FADH2), EC 1.3.8.4, 1.3.8.7
   C00016 FAD + C02939 3-Methylbutanoyl-CoA <=> C03069 3-Methylcrotonyl-CoA + C01352 FADH2  (cytoplasmic)
   Genes: ACAD11_KLULA_KLLA0E15181g